Protein FAM83B (gene FAM83B, UniProt Q5T0W9, HMDBP13420)

Organism: Homo sapiens
Specific function: Probable proto-oncogene that functions in the epidermal growth factor receptor/EGFR signaling pathway. May activate both the EGFR itself and downstream RAS/MAPK and PI3K/AKT/TOR signaling cascades.
Domains: FAM83 (PF07894)

Associated metabolites:
Epidermal growth factor

Gene Ontology:
Biological process: cell proliferation; epidermal growth factor receptor signaling pathway; signal transduction
Cellular component: cytoplasm; membrane
Molecular function: protein kinase binding; epidermal growth factor receptor binding; phosphatidylinositol 3-kinase catalytic subunit binding; phosphatidylinositol 3-kinase regulatory subunit binding

References:
PMID 14574404, PMID 14702039, PMID 15489334, PMID 18669648, PMID 20068231, PMID 23186163, PMID 21406692, PMID 22886302, PMID 23676467, PMID 23912460